iECW_1372: Methylglyoxal Metabolism
Organism: Escherichia coli W
9 reactions and 8 genes.

- Aminoacetone + H2O + O2 → Hydrogen peroxide + Methylglyoxal + Ammonium in the cytosol. Aminoacetone:oxygen oxidoreductase(deaminating)(flavin-containing) (EC 1.4.3.4, 1.4.3.21, 1.4.3.6), no gene assigned. Rhea 28187, 28189; KEGG R02529; MetaNetX MNXR95149.
- H+ + Methylglyoxal + NADPH → Acetol cytosol + NADP+ in the cytosol. Aldose reductase (methylglyoxal) (EC 1.1.1.-), encoded by dkgA or dkgB or yeaE or yghZ. Rhea 27986, 27988; KEGG R02528; MetaNetX MNXR95788.
- H2O + Methylglyoxal → H+ + D-Lactate in the cytosol. Glyoxalase III (EC 4.2.1.130), no gene assigned. Rhea 27757, 27755; KEGG R09796; MetaNetX MNXR100354.
- Reduced glutathione + Methylglyoxal → (R)-S-Lactoylglutathione in the cytosol. Lactoylglutathione lyase (EC 4.4.1.5), encoded by gloA. Rhea 19071, 19072; KEGG R02530; MetaNetX MNXR100355.
- H2O + (R)-S-Lactoylglutathione → Reduced glutathione + H+ + D-Lactate in the cytosol. Hydroxyacylglutathione hydrolase (EC 3.1.2.6), encoded by gloB. Rhea 25246, 25247; KEGG R01736; MetaNetX MNXR100353.
- H+ + Methylglyoxal + NADH → D-Lactaldehyde + NAD+ in the cytosol. D-Lactaldehyde:NAD+ 1-oxidoreductase (EC 1.1.1.79, 1.1.1.78), encoded by gldA. Rhea 24531, 24529; KEGG R02527; MetaNetX MNXR101008.
- H+ + D-Lactaldehyde + NADH ⇌ (R)-Propane-1,2-diol + NAD+ in the cytosol. Lacaldehyde reductase (R-propane-1,2-diol forming) (EC 1.1.1.77), no gene assigned. Rhea 23872, 23874; KEGG R03080; MetaNetX MNXR95713.
- H+ + Methylglyoxal + NADPH → L-Lactaldehyde + NADP+ in the cytosol. L-Lactaldehyde:NADP+ 1-oxidoreductase (EC 1.1.1.283, 1.2.1.49), no gene assigned. Rhea 21750, 21749; KEGG R02260; MetaNetX MNXR101010.
- Dihydroxyacetone phosphate → Methylglyoxal + Phosphate in the cytosol. Methylglyoxal synthase (EC 4.2.3.3), encoded by mgsA. Rhea 17939, 17938; KEGG R01016; MetaNetX MNXR101551.